L-arginine degradation via ADI pathway in Mycolicibacterium gilvum (strain PYR-GCK) (Mycobacterium gilvum (strain PYR-GCK))

Class: Amino-acid degradation

Sub-pathway: carbamoyl phosphate from L-arginine
Step 1 of 2: Arginine deiminase, gene arcA (Mflv_1923), UniProt A4T6Q0, EC 3.5.3.6
  L-arginine + H2O = L-citrulline + NH4(+) [RHEA:19597]
  Location: Cytoplasm
  Evidence for the pathway: by sequence model
